MNXR130377: Xaa-Pro dipeptidase

Reaction: 2 L-proline (MNXM114) = Pro-Pro (MNXM1371899) + H2O (WATER)
Mass and charge balanced.
EC numbers: 3.4.13.9 (Xaa-Pro dipeptidase)

The same reaction in each source database:
- SABIO-RK 11280: H2O + Pro-Pro = 2 L-Proline
